Reaction: thymine:acceptor oxidoreductase
KEGG reaction R01413

[Equation]
Thymine + Acceptor + H2O <=> 5-Methylbarbiturate + Reduced acceptor

[Compounds]
  H2O (C00001, H2O)
  Acceptor (C00028)
  Reduced acceptor (C00030)
  Thymine (C00178, C5H6N2O2)
  5-Methylbarbiturate (C05281, C5H6N2O3)

[Substrate-product pairs]
  Thymine / 5-Methylbarbiturate (RC02306)

[Pathways]
  Pyrimidine metabolism (map00240)
  Metabolic pathways (map01100)

[Enzymes]
  uracil/thymine dehydrogenase (EC 1.17.99.4)

[Cross-references]
  RHEA: 13472
